Candidate Homo sapiens genes, from OCR of the figure and alias matching: TGFB1, TGFB2, TGFB3, BMP2, BMP7, BMP6, GDF5, NODAL, TGFBR2, BMPR2, ACVR2A, ACVR2B, SMAD2, SMAD1, SMAD3, SMAD5, SMAD9, SOX9, RUNX2

Caption: Transforming growth factor β (TGFβ) family SMAD-dependent signaling. Ligand binding induces the formation of a receptor complex containing a type I and type II receptors. Type III receptors stabilize and facilitate the binding of TGFβ to the receptor complex, which recruits a receptor SMAD (R-SMAD). The R-SMAD is subsequently phosphorylated on its C-terminal domain, and a complex is formed with the common SMAD4 (co-SMAD4). This complex translocates to the nucleus where it can bind transcription factors, like SOX9 and RUNX2, and activates transcription. The activation of SMAD2/3 signaling results in anti-hypertrophic and anti-inflammatory function, whereas activation of SMAD1/5/9 signaling is associated with pro-hypertrophic regulation of the extracellular matrix and maturation of the cartilage. Other important target genes are the inhibitory SMADs, SMAD6 and SMAD7, whose expression provides the cell with a negative feedback mechanism. ACVR2 = Activin type-2 receptor, ALK = ALK tyrosine kinase receptor, BMP = Bone morphogenetic protein, BMPR = Bone morphogenetic protein receptor, GDF2 = Growth differentiation factor 2, MH(1/2) = MAD homology (1/2) domain, RGM = Repulsive guidance molecule, RUNX2 = Runt-related transcription factor 2, SOX9 = Transcription factor SOX9, TGFBR = TGFβ receptor
Paper: TGFβ/BMP Signaling Pathway in Cartilage Homeostasis. Nathalie G.M. Thielen, et al. Cells. 2019 Sep;8(9):969. PMC6769927, F2
Pathway figure: Transforming growth factor B (TGFB) family SMAD-dependent signaling
